dnaA regulon
Bacillus subtilis 168, CoryneRegNet 7

Regulator gene: BSU_00010, chromosomal replication initiator informational ATPase

Targets (2):
Operon starting at BSU_00010
  - dnaA (BSU_00010), chromosomal replication initiator informational ATPase: site GCTTTTTTTAGTATCCACAGAGGTTAT and CCGCTTTGTGGATAAGATTGTGACAACCA and AGGTTGTCCACAAGTTGT and TCACGCATGTGGATATCTTTTTCG and TCCACAGAGGTTATCGACAACATTTTC and CAACCCCTGTGGACAAGGTT and TTCCTCTTTATCCACAAAGTGTGGATAAGTTGTG and TCGGGGAAAGTGTGAATAACTTTTCGGAAGTCATACACAGTCTGTCCACATGTGGATAGGCTGTGTTTCCT and TTTCACAACTTATCCACAAATCCACAGGC, experimental (DBTBS), PMID 2168872
- sda (BSU_25690), check point factor coupling initiation of sporulation and replication initiation: site AGGTGTGGATAAATTTACACACACTATCCACTCTTATTACATCACTCTTTAGACAAATTATAAACACGATACTCACAAGTTATCCACTTTTTGGTGTGGATAACAG, experimental (DBTBS), PMID 11207367
